CellML model, repository ModelEngineering/ExplorerSB: A mathematical model of luteinizing hormone release from ovine pituitary cells in perifusion

Publication: PMID 9843750

The CellML model presented here represents the second model from the published paper which describes the basic dynamics of GnRH-receptor binding in the pituitary and the subsequent release of LH (as in the first core model) however in this second model the constant addition of LH to the releasable pool is removed such that it becomes exhaustable. The CellML model runs in COR and OpenCell to replicate the published results. The units have been checked and they are consistent.
ABSTRACT: We model the effect of gonadotropin-releasing hormone (GnRH) on the production of luteinizing hormone (LH) by the ovine pituitary. GnRH, released by the hypothalamus, stimulates the secretion of LH from the pituitary. If stimulus pulses are regular, LH response will follow a similar pattern. However, during application of GnRH at high frequencies or concentrations or with continuous application, the pituitary delivers a decreased release of LH (termed desensitization). The proposed mathematical model consists of a system of nonlinear differential equations and incorporates two possible mechanisms to account for this observed behavior: desensitized receptor and limited, available LH. Desensitization was provoked experimentally in vitro by using ovine pituitary cells in a perifusion system. The model was fit to resulting experimental data by using maximum-likelihood estimation. Consideration of smaller models revealed that the desensitized receptor is significant. Limited, available LH was significant in three of four chambers. Throughout, the proposed model was in excellent agreement with experimental data.
The original paper reference is cited below:
A mathematical model of luteinizing hormone release from ovine pituitary cells in perifusion, K. Heinze, R. W. Keener, and A. R. Midgley, Jr., 1998, American Journal of Physiology, 275, E1061-E1071. PubMed ID: 9843750

Component GnRH
  GnRH = {0.5 if time >= 0 and time < 0.0666667; 0 if time >= 0.0666667 and time < 0.4; 0.5 if time >= 0.4 and time < 0.466667; 0 if time >= 0.466667 and time < 2.46667; 0.5 if time >= 2.46667 and time < 2.53333; 0 if time >= 2.53333 and time < 2.61667; 0.5 if time >= 2.61667 and time < 2.68333; 0 if time >= 2.68333 and time < 4.68333; 0.5 if time >= 4.68333 and time < 4.75; 0 if time >= 4.75 and time < 4.91667; 0.5 if time >= 4.91667 and time < 4.98333; 0 if time >= 4.98333 and time < 6.98333; 0.5 if time >= 6.98333 and time < 7.06667; 0 if time >= 7.06667 and time < 7.73333; 0.5 if time >= 7.73333 and time < 7.8; 0 if time >= 7.8 and time < 9.8}
Component F
  values: F = 1
  d(F)/dtime = kdf * D - kfb * F * GnRH
Component D
  values: D = 0
  d(D)/dtime = kbd * B - kdf * D
Component B
  values: B = 0
  d(B)/dtime = kfb * F * GnRH - kbd * B
Component R
  values: R = 2115 ng ml
  d(R)/dtime = (a1 + a2 * B) * R
Component C
  values: C = 0 ng ml
  d(C)/dtime = (a1 + a2 * B) * R
Component model_parameters
  values: kfb = 19.35 second order rate constant, kdf = 2.52 first order rate constant, kbd = 9.91 first order rate constant, a1 = 0.0328 first order rate constant, a2 = 0.083 first order rate constant